Type: protein
Organism: Homo sapiens

Targets:
1. [this protein] up-regulates the quantity of (E)-hexadec-2-enoyl-CoA(4-) (small molecule) by chemical modification. PMID 20490924
2. [this protein] up-regulates the quantity of FADH2(2-) (small molecule) by chemical modification. PMID 20490924
3. [this protein] down-regulates the quantity of FAD(3-) (chemical) by chemical modification. PMID 20490924
4. [this protein] down-regulates the quantity of palmitoyl-CoA(4-) (small molecule) by chemical modification. PMID 20490924

Regulator: ACADVL
Identifier: P49748
Protein name: Very long-chain acyl-CoA dehydrogenase, mitochondrial